A lipid-related gene of Mus musculus (LIPID MAPS Proteome Database).

EC Number: 3.3.1.1
Catalytic Activity: S-adenosyl-L-homocysteine + H(2)O = L- homocysteine + adenosine.
Cofactor: Name=NAD(+); Xref=ChEBI:CHEBI:57540; Evidence={ECO:0000250}; Note=Binds 1 NAD(+) per subunit. {ECO:0000250};
Pathway: Amino-acid biosynthesis; L-homocysteine biosynthesis; L- homocysteine from S-adenosyl-L-homocysteine: step 1/1.
Similarity: Belongs to the adenosylhomocysteinase family. {ECO:0000305}.
Subcellular Location: Endoplasmic reticulum {ECO:0000269 PubMed:16527252}.
Subunit: Interacts with ITPR1. Competes with IP3 for interaction with ITPR1 and attenuates IP3-induced Ca(2+) release through the ITPR1 from the non-mitochondrial intracellular stores. {ECO:0000269 PubMed:12525476, ECO:0000269 PubMed:16527252}.
KEGG pathways: Cysteine and methionine metabolism; Metabolic pathways
GO function: hydrolase activity (IEA)
GO process: mRNA polyadenylation (IDA); one-carbon metabolic process (IEA); positive regulation of sodium ion transport (IGI); protein export from nucleus (IDA); regulation of anion transport (IGI); regulation of ion transmembrane transporter activity (IGI); regulation of mRNA 3'-end processing (IDA)
GO component: endoplasmic reticulum (IEA); extracellular vesicular exosome (IEA)
Domains: Adenosylhomocysteinase; NAD(P)-binding domain; S-adenosyl-L-homocysteine hydrolase, conserved site; S-adenosyl-L-homocysteine hydrolase, NAD binding domain

Name of this entry: Ahcyl1, S-adenosylhomocysteine hydrolase-like 1 (Mus musculus).